# C-6 monooxygenase
KEGG ortholog K14632
Symbol: actVA6

Reactions catalysed:
  6-Deoxydihydrokalafungin + Oxygen <=> Dihydrokalafungin + H2O (R06696)

Pathways:
  Biosynthesis of type II polyketide products (map01057)
  Metabolic pathways (map01100)
  Biosynthesis of secondary metabolites (map01110)

Modules:
  Dihydrokalafungin biosynthesis, octaketide => dihydrokalafungin (M00779)

Functional classification:
  KEGG Orthology (KO) > Brite Hierarchies > Protein families: metabolism > Polyketide biosynthesis proteins
  Polyketide biosynthesis proteins > Polyketide tailoring proteins > Oxygenase

References:
  Kendrew SG et al. Identification of a monooxygenase from Streptomyces coelicolor A3(2) involved in biosynthesis of actinorhodin: purification and characterization of the recombinant enzyme. J Bacteriol 179:4305-10 (1997) PMID:9209048
  Sciara G et al. The structure of ActVA-Orf6, a novel type of monooxygenase involved in actinorhodin biosynthesis. EMBO J 22:205-15 (2003) doi:10.1093/emboj/cdg031
